Participants:
- N-acetyltryptamine: CHEBI:55515; formula C12H14N2O, charge 0; SMILES CC(=O)NCCc1c[nH]c2ccccc12
- H2O [water]: CHEBI:15377; formula H2O, charge 0; SMILES O
- tryptamine [tryptaminium]: CHEBI:57887; formula C10H13N2, charge 1; SMILES [NH3+]CCc1c[nH]c2ccccc12
- acetate: CHEBI:30089; formula C2H3O2, charge -1; SMILES CC(=O)[O-]
Reaction SMILES (left to right): CC(=O)NCCC1=CN/C2=C\C=C/C=C\12.[H]O[H]>>[NH3+]CCC1=CNC2=C1/C=C\C=C/2.CC(=O)[O-]
Status: approved, chemically balanced.

Enzymes curated in Swiss-Prot (7 proteins, 7 organisms):
- Arabidopsis thaliana (Mouse-ear cress): HDA14, Histone deacetylase 14, chloroplastic (Q941D6; physiological direction left-to-right; experimental; PMID:29247559)
- Homo sapiens (Human): AADAC, Deacylase AADAC (P22760; physiological direction left-to-right; experimental; PMID:37002641)
- Oryza sativa subsp. japonica (Rice): HDAC10, Histone deacetylase 10, chloroplastic (Q2QWU2; physiological direction left-to-right; experimental; PMID:29247559)
- Bos taurus (Bovine): AADAC, Deacylase AADAC (Q0P5B7; physiological direction left-to-right; by similarity)
- Mus musculus (Mouse): Aadac, Deacylase AADAC (Q99PG0; physiological direction left-to-right; by similarity)
- Oryctolagus cuniculus (Rabbit): AADAC, Deacylase AADAC (Q7M370; physiological direction left-to-right; by similarity)
- Rattus norvegicus (Rat): Aadac, Deacylase AADAC (Q9QZH8; physiological direction left-to-right; by similarity)

Literature: PMID:29247559

These participants make up RHEA:67204: N-acetyltryptamine + H2O = tryptamine + acetate
Gene Ontology function: GO:0047416 arylalkyl acylamidase activity
Specific form of: an N-acetylarylalkylamine + H2O = an aralkylamine + acetate (RHEA:10352)
